EC 3.4.23.1: pepsin A (BRENDA) (part 5 of 5)
Reaction: Preferential cleavage: hydrophobic, preferably aromatic, residues in P1 and P1' positions. Cleaves Phe1-/-Val, Gln4-/-His, Glu13-/-Ala, Ala14-/-Leu, Leu15-/-Tyr, Tyr16-/-Leu, Gly23-/-Phe, Phe24-/-Phe and Phe25-/-Tyr bonds in the B chain of insulin

Protein in Canis lupus familiaris: studied in [Kassell 1976]
Molecular weight in Canis lupus familiaris: 35000 Da (SDS-PAGE) [Kassell 1976]
pH stability in Canis lupus familiaris: 6-6.5 (maximum stability) [Kassell 1976]; 7 (24 h, 50°C, loss of activity) [Kassell 1976]

Protein in Mus musculus: studied in [Zavros 2007]
Source tissue in Mus musculus: stomach (processing of sonic hedgehog in the normal stomach is hormonally regulated, acid-dependent, and mediated by the aspartic protease pepsin A. Parietal cell atrophy, a known preneoplastic lesion, correlates with loss of sonic hedgehog processing) [Zavros 2007]

Protein in Oryctolagus cuniculus: studied in [Kageyama 1984]

References:
[Kageyama 1984] Kageyama, T.; Takahashi, K. Rabbit pepsinogens. Purification, characterization, analysis of the conversion process to pepsin and determination of the NH2-terminal amino-acid sequences (1984), Eur. J. Biochem., 141, 261-269.
[Kassell 1976] Kassell, B.; Wright, C.L.; Ward, P.H. Canine pepsinogen and pepsin (1976), Methods Enzymol., 45, 452-458.
[Zavros 2007] Zavros, Y.; Waghray, M.; Tessier, A.; Bai, L.; Todisco, A.; L. Gumucio, D.; Samuelson, L.C.; Dlugosz, A.; Merchant, J.L. Reduced pepsin A processing of sonic hedgehog in parietal cells precedes gastric atrophy and transformation (2007), J. Biol. Chem., 282, 33265-33274.